Hydration/dehydration of C-O bond: reactions of human microbiome metabolites

Source: MiMeDB, the Microbial Metabolites Database

Reactions (main precursor => main product)
Hydrogen carbonate => Carbamic acid; enzyme: Cyanate hydratase; found in 1 microbe, among them Escherichia coli; source PathBank
Citric acid => cis-Aconitic acid; enzyme: Aconitate hydratase A; found in 1 microbe, among them Escherichia coli; source PathBank
cis-Aconitic acid => D-threo-Isocitric acid; enzyme: Aconitate hydratase A; found in 1 microbe, among them Escherichia coli; source PathBank
Fumaric acid => Malic acid; enzyme: Fumarate hydratase class II; found in 1 microbe, among them Escherichia coli; source PathBank
Galactaric acid => 5-dehydro-4-deoxy-D-glucarate(2‚àí); enzyme: Galactarate dehydratase (L-threo-forming); found in 1 microbe, among them Escherichia coli; source PathBank
D-glucarate => 5-dehydro-4-deoxy-D-glucarate(2‚àí); enzyme: Glucarate dehydratase; found in 1 microbe, among them Escherichia coli; source PathBank
Prephenate => Phenylpyruvic acid; enzyme: Bifunctional chorismate mutase/prephenate dehydratase; found in 1 microbe, among them Escherichia coli; source PathBank
2-Isopropylmalic acid => Isopropylmaleate; enzyme: 3-isopropylmalate dehydratase large subunit; found in 1 microbe, among them Escherichia coli; source PathBank
Isopropylmaleate => 3-Isopropylmalate; enzyme: 3-isopropylmalate dehydratase large subunit; found in 1 microbe, among them Escherichia coli; source PathBank
(R)-2,3-Dihydroxy-isovalerate => Isovaleric acid; enzyme: Dihydroxy-acid dehydratase; found in 1 microbe, among them Escherichia coli; source PathBank
NAD => Hydrogen Ion; enzyme: 2,3-dehydroadipyl-CoA hydratase; found in 1 microbe, among them Escherichia coli; source PathBank
3-Dehydroquinate => 3-Dehydro-shikimate; enzyme: 3-dehydroquinate dehydratase; found in 1 microbe, among them Escherichia coli; source PathBank
L-Threonine => (2Z)-2-aminobut-2-enoate; enzyme: L-threonine dehydratase biosynthetic IlvA; found in 1 microbe, among them Escherichia coli; source PathBank
(R) 2,3-Dihydroxy-3-methylvalerate => 3-Methyl-2-oxovaleric acid; enzyme: Dihydroxy-acid dehydratase; found in 1 microbe, among them Escherichia coli; source PathBank
Galactonic acid => 2-Keto-3-deoxy-D-gluconic acid; enzyme: D-galactonate dehydratase; found in 1 microbe, among them Escherichia coli; source PathBank
Guanosine diphosphate mannose => GDP-4-Dehydro-6-deoxy-D-mannose; enzyme: GDP-mannose 4,6-dehydratase; found in 1 microbe, among them Escherichia coli; source PathBank
D-Mannonate => 2-Keto-3-deoxy-D-gluconic acid; enzyme: Mannonate dehydratase; found in 1 microbe, among them Escherichia coli; source PathBank
D-Altronate => 2-Keto-3-deoxy-D-gluconic acid; enzyme: Altronate dehydratase; found in 1 microbe, among them Escherichia coli; source PathBank
Malic acid => Fumaric acid; enzyme: Fumarate hydratase, mitochondrial; found in 1 microbe; source PathBank
Guanosine diphosphate mannose => GDP-4-dehydro-6-deoxy-α-D-mannose; enzyme: GDP-mannose 4,6-dehydratase; found in 1 microbe, among them Escherichia coli; source PathBank
5-Aminolevulinic acid => Porphobilinogen; enzyme: Delta-aminolevulinic acid dehydratase; found in 1 microbe, among them Escherichia coli; source PathBank
L-Serine => 2-Aminoacrylic acid; enzyme: L-serine dehydratase 2; found in 1 microbe, among them Escherichia coli; source PathBank
L-Serine => 2-Aminoacrylic acid; enzyme: L-serine dehydratase 1; found in 1 microbe, among them Escherichia coli; source PathBank
dTDP-D-Glucose => dTDP-4-oxo-6-deoxy-D-glucose; enzyme: dTDP-glucose 4,6-dehydratase 2; found in 1 microbe, among them Escherichia coli; source PathBank
Crotonoyl-CoA => 3-Hydroxybutyryl-CoA; enzyme: 2,3-dehydroadipyl-CoA hydratase; found in 1 microbe, among them Escherichia coli; source PathBank
3-Hydroxybutyryl-CoA => Acetoacetyl-CoA; enzyme: 2,3-dehydroadipyl-CoA hydratase; found in 1 microbe, among them Escherichia coli; source PathBank
(2E)-Decenoyl-CoA => (S)-3-hydroxydecanoyl-CoA; enzyme: 2,3-dehydroadipyl-CoA hydratase; found in 1 microbe, among them Escherichia coli; source PathBank
(S)-3-hydroxydecanoyl-CoA => 3-Oxodecanoyl-CoA; enzyme: 2,3-dehydroadipyl-CoA hydratase; found in 1 microbe, among them Escherichia coli; source PathBank
(2E)-hexenoyl-CoA => (S)-Hydroxyhexanoyl-CoA; enzyme: 2,3-dehydroadipyl-CoA hydratase; found in 1 microbe, among them Escherichia coli; source PathBank
(S)-Hydroxyhexanoyl-CoA => 3-Oxohexanoyl-CoA; enzyme: 2,3-dehydroadipyl-CoA hydratase; found in 1 microbe, among them Escherichia coli; source PathBank
(2E)-Dodecenoyl-CoA => (S)-3-hydroxylauroyl-CoA; enzyme: 2,3-dehydroadipyl-CoA hydratase; found in 1 microbe, among them Escherichia coli; source PathBank
(S)-3-hydroxylauroyl-CoA => 3-Oxododecanoyl-CoA; enzyme: 2,3-dehydroadipyl-CoA hydratase; found in 1 microbe, among them Escherichia coli; source PathBank
(2E)-Tetradecenoyl-CoA => (S)-3-Hydroxytetradecanoyl-CoA; enzyme: 2,3-dehydroadipyl-CoA hydratase; found in 1 microbe, among them Escherichia coli; source PathBank
(S)-3-Hydroxytetradecanoyl-CoA => 3-Oxotetradecanoyl-CoA; enzyme: 2,3-dehydroadipyl-CoA hydratase; found in 1 microbe, among them Escherichia coli; source PathBank
(2E)-Octenoyl-CoA => (S)-Hydroxyoctanoyl-CoA; enzyme: 2,3-dehydroadipyl-CoA hydratase; found in 1 microbe, among them Escherichia coli; source PathBank
(2E)-Hexadecenoyl-CoA => (S)-3-hydroxypalmitoyl-CoA; enzyme: 2,3-dehydroadipyl-CoA hydratase; found in 1 microbe, among them Escherichia coli; source PathBank
(S)-3-hydroxypalmitoyl-CoA => 3-Oxohexadecanoyl-CoA; enzyme: 2,3-dehydroadipyl-CoA hydratase; found in 1 microbe, among them Escherichia coli; source PathBank
2-oxopent-4-enoic acid => 4-Hydroxy-2-oxopentanoate; enzyme: 2-keto-4-pentenoate hydratase; found in 1 microbe, among them Escherichia coli; source PathBank
Guanosine diphosphate mannose => GDP-4-Dehydro-6-L-deoxygalactose; enzyme: GDP-mannose 4,6-dehydratase; found in 1 microbe, among them Escherichia coli; source PathBank
2,3-Dihydroxyisovaleric acid => alpha-Ketoisovaleric acid; enzyme: Dihydroxy-acid dehydratase; found in 1 microbe, among them Escherichia coli; source PathBank
6-phospho-2-dehydro-D-gluconic acid => 2-Keto-3-deoxy-6-phosphogluconic acid; enzyme: Phosphogluconate dehydratase; found in 1 microbe, among them Escherichia coli; source PathBank
D-glucarate => 2-Dehydro-3-deoxy-D-glucarate; enzyme: Glucarate dehydratase; found in 1 microbe, among them Escherichia coli; source PathBank
cis-Aconitic acid => Isocitric acid; enzyme: Aconitate hydratase A; found in 1 microbe, among them Escherichia coli; source PathBank
cis-Aconitic acid => Citric acid; enzyme: Aconitate hydratase A; found in 1 microbe, among them Escherichia coli; source PathBank
Tartaric acid => Oxalacetic acid; enzyme: L(+)-tartrate dehydratase subunit alpha; found in 1 microbe; source PathBank
2-Hydroxy-cis-hex-2,4-dienoate => 4-Hydroxy-2-oxohexanoic acid; enzyme: 2-keto-4-pentenoate hydratase; found in 1 microbe, among them Escherichia coli; source PathBank
2,3-didehydroadipoyl-CoA => 3-Hydroxyadipyl-CoA; enzyme: 2,3-dehydroadipyl-CoA hydratase; found in 1 microbe, among them Escherichia coli; source PathBank
D-Carnitinyl-CoA => Crotonobetainyl-CoA; enzyme: Carnitinyl-CoA dehydratase; found in 1 microbe, among them Escherichia coli; source PathBank
TDP-Glucose => dTDP-4-oxo-6-deoxy-D-glucose; enzyme: dTDP-glucose 4,6-dehydratase 2; found in 1 microbe, among them Escherichia coli; source PathBank
5-Methylthioribulose 1-phosphate => 5-(methylsulfanyl)-2,3-dioxopentyl phosphate; enzyme: Methylthioribulose-1-phosphate dehydratase; found in 1 microbe; source PathBank
L-Serine => 2-aminoprop-2-enoate; enzyme: Catabolic L-serine/threonine dehydratase; found in 1 microbe, among them Saccharomyces cerevisiae; source PathBank
D-Erythro-imidazole-glycerol-phosphate => Imidazole acetol-phosphate; enzyme: Imidazoleglycerol-phosphate dehydratase; found in 1 microbe, among them Saccharomyces cerevisiae; source PathBank
Citric acid => cis-Aconitic acid; enzyme: Aconitate hydratase, mitochondrial; found in 1 microbe, among them Saccharomyces cerevisiae; source PathBank
cis-Aconitic acid => D-threo-Isocitric acid; enzyme: Aconitate hydratase, mitochondrial; found in 1 microbe, among them Saccharomyces cerevisiae; source PathBank
Prephenate => Phenylpyruvic acid; enzyme: Probable prephenate dehydratase; found in 1 microbe; source PathBank
(R)-2,3-Dihydroxy-isovalerate => Isovaleric acid; enzyme: Dihydroxy-acid dehydratase, mitochondrial; found in 1 microbe; source PathBank
(R) 2,3-Dihydroxy-3-methylvalerate => 3-Methyl-2-oxovaleric acid; enzyme: Dihydroxy-acid dehydratase, mitochondrial; found in 1 microbe; source PathBank
cis-Aconitic acid => D-threo-Isocitric acid; enzyme: Aconitate hydratase A; found in 1 microbe; source PathBank
cis-Aconitic acid => D-threo-Isocitric acid; enzyme: Aconitate hydratase B; found in 1 microbe; source PathBank
Citric acid => cis-Aconitic acid; enzyme: Aconitate hydratase B; found in 1 microbe, among them Escherichia coli; source PathBank
(S)-Hydroxyoctanoyl-CoA => 3-Oxooctanoyl-CoA; enzyme: 2,3-dehydroadipyl-CoA hydratase; found in 1 microbe, among them Escherichia coli; source PathBank
(2E)-Octadecenoyl-CoA => 3-hydroxyoctadecanoyl-CoA; enzyme: 2,3-dehydroadipyl-CoA hydratase; found in 1 microbe, among them Escherichia coli; source PathBank
3-hydroxyoctadecanoyl-CoA => 3-Oxooctadecanoyl-CoA; enzyme: 2,3-dehydroadipyl-CoA hydratase; found in 1 microbe, among them Escherichia coli; source PathBank
(R)-linalool => Myrcene; enzyme: Linalool dehydratase/isomerase; found in 1 microbe, among them Castellaniella defragrans; source RHEA
Geraniol => (R)-linalool; enzyme: Linalool dehydratase/isomerase; found in 1 microbe, among them Castellaniella defragrans; source RHEA
(2E)-Octenoyl-CoA => 3-Hydroxyoctanoyl-CoA; enzyme: 3-oxo-4,17-pregnadiene-20-carboxyl-CoA hydratase beta subunit; found in 2 microbes, among them Mycobacterium tuberculosis; source RHEA
(2E)-Decenoyl-CoA => (S)-Hydroxydecanoyl-CoA; enzyme: 3-oxo-4,17-pregnadiene-20-carboxyl-CoA hydratase beta subunit; found in 2 microbes, among them Mycobacterium tuberculosis; source RHEA
di-mu-Sulfido-diiron(1+) => di-mu-Sulfido-diiron(2+); enzyme: dTDP-4-dehydro-2,6-dideoxy-D-glucose 3-dehydratase; found in 1 microbe, among them Saccharopolyspora spinosa; source RHEA
Adenosine triphosphate => Hydrogen Ion; enzyme: Carbamoyl dehydratase HypE; found in 6 microbes, among them Escherichia coli, Rhodobacter capsulatus, Ralstonia eutropha, Bradyrhizobium japonicum, Azotobacter vinelandii, Rhizobium leguminosarum; source RHEA
Lycopene => Nonaflavuxanthin; enzyme: Lycopene elongase/hydratase; found in 2 microbes, among them Corynebacterium glutamicum; source RHEA
Dimethylallylpyrophosphate => flavuxanthin; enzyme: Lycopene elongase/hydratase; found in 2 microbes, among them Corynebacterium glutamicum; source RHEA